Organism: Levilactobacillus brevis (strain ATCC 367 / BCRC 12310 / CIP 105137 / JCM 1170 / LMG 11437 / NCIMB 947 / NCTC 947) (Lactobacillus brevis)

Member: Formate--tetrahydrofolate ligase, gene fhs (LVIS_0834), UniProt Q03S45, EC 6.3.4.3
  (6S)-5,6,7,8-tetrahydrofolate + formate + ATP = (6R)-10-formyltetrahydrofolate + ADP + phosphate [RHEA:20221]
  Evidence for the pathway: by sequence model
Member: Bifunctional protein FolD, gene folD (LVIS_0978), UniProt Q03RR1, EC 1.5.1.5, 3.5.4.9
  (6R)-5,10-methylene-5,6,7,8-tetrahydrofolate + NADP(+) = (6R)-5,10-methenyltetrahydrofolate + NADPH [RHEA:22812]
  (6R)-5,10-methenyltetrahydrofolate + H2O = (6R)-10-formyltetrahydrofolate + H(+) [RHEA:23700]
  Function: Catalyzes the oxidation of 5,10-methylenetetrahydrofolate to 5,10-methenyltetrahydrofolate and then the hydrolysis of 5,10-methenyltetrahydrofolate to 10-formyltetrahydrofolate.
  Evidence for the pathway: by sequence model
Member: Serine hydroxymethyltransferase, gene glyA (LVIS_1287), UniProt Q03QY0, EC 2.1.2.1
  (6R)-5,10-methylene-5,6,7,8-tetrahydrofolate + glycine + H2O = (6S)-5,6,7,8-tetrahydrofolate + L-serine [RHEA:15481]
  Cofactors: pyridoxal 5'-phosphate
  Location: Cytoplasm
  Function: Catalyzes the reversible interconversion of serine and glycine with tetrahydrofolate (THF) serving as the one-carbon carrier. This reaction serves as the major source of one-carbon groups required for the biosynthesis of purines, thymidylate, methionine, and other important biomolecules. Also exhibits THF-independent aldolase activity toward beta-hydroxyamino acids, producing glycine and aldehydes, via a retro-aldol mechanism.
  Evidence for the pathway: by sequence model

Pathway: tetrahydrofolate interconversion (one-carbon metabolism) in Levilactobacillus brevis (strain ATCC 367 / BCRC 12310 / CIP 105137 / JCM 1170 / LMG 11437 / NCIMB 947 / NCTC 947) (Lactobacillus brevis).
